GRK2
marmoset, PhosphoSitePlus kinase-substrate dataset

Notation: residue and position, then seven residues on each side, with modifiable residues in lower case

Substrates (1):
- LOC100399755: S339 QELSMDssREEGSRR (in vivo, human kinase); S338 HQELSMDssREEGSR (in vivo, human kinase)
